# peroxidase
KEGG ortholog K19511
Symbol: PXDN, VPO1
EC: 1.11.1.7

Diseases
Anterior segment dysgenesis (H01159)

Functional classification
KEGG Orthology (KO) > Not Included in Pathway or Brite > Unclassified: metabolism > Enzymes with EC numbers
Enzymes > 1. Oxidoreductases > 1.11  Acting on a peroxide as acceptor > 1.11.1  Peroxidases > 1.11.1.7  peroxidase

Genes in model organisms
Homo sapiens (human): PXDNL, PXDN
Mus musculus (house mouse): Pxdn
Drosophila melanogaster (fruit fly): CG10211, Pxn, Pxd, CG42331, cysu, cd, Pxt
Caenorhabditis elegans (nematode): C46A5.4, pxn-2, T06D8.10, pxn-1
Rattus norvegicus (rat): Pxdn
Danio rerio (zebrafish): pxdn

Cross-references
GO: 0004601

References
Cheng G et al. Identification and characterization of VPO1, a new animal heme-containing peroxidase. Free Radic Biol Med 45:1682-94 (2008) doi:10.1016/j.freeradbiomed.2008.09.009
Peterfi Z et al. Peroxidasin is secreted and incorporated into the extracellular matrix of myofibroblasts and fibrotic kidney. Am J Pathol 175:725-35 (2009) doi:10.2353/ajpath.2009.080693
